Tricarboxylic acid cycle in Natronomonas pharaonis (strain ATCC 35678 / DSM 2160 / CIP 103997 / JCM 8858 / NBRC 14720 / NCIMB 2260 / Gabara) (Halobacterium pharaonis)

Class: Carbohydrate metabolism

Sub-pathway: succinate from succinyl-CoA (ligase route)
Step 1 of 1: Succinate--CoA ligase [ADP-forming] subunit beta, gene sucC (NP_4356A), UniProt Q3INN3, EC 6.2.1.5
  succinyl-CoA + ADP + phosphate => succinate + ATP + CoA [RHEA:17661]
  succinyl-CoA + GDP + phosphate => GTP + succinate + CoA [RHEA:22120]
  Cofactors: Mg(2+)
  Function: Succinyl-CoA synthetase functions in the citric acid cycle (TCA), coupling the hydrolysis of succinyl-CoA to the synthesis of either ATP or GTP and thus represents the only step of substrate-level phosphorylation in the TCA. The beta subunit provides nucleotide specificity of the enzyme and binds the substrate succinate, while the binding sites for coenzyme A and phosphate are found in the alpha subunit.
  Evidence for the pathway: by sequence model
